EC 4.2.1.69: cyanamide hydratase (BRENDA)
Reaction: Urea = cyanamide + H2O
Class: Lyases > Carbon-oxygen lyases > Hydro-lyases
Synonyms: CAH, Cah protein, cyanamide-hydratase, hydratase, cyanamide, Urea hydro-lyase
KEGG pathways: Microbial metabolism in diverse environments

Protein:
- Albifimbria verrucaria, Solanum tuberosum [Stransky 1973, Kufrevioglu 1990, Zhang 2005, Kirubakaran 2008a, van Driel 2014]
- expressed in Glycine max; Albifimbria verrucaria [Ulanov 2007]
- transgenic plants; Nicotiana tabacum [Kirubakaran 2008b]

Natural substrates and products:
- cyanamide + H2O -> ? (no constitutive enzyme, induced by addition of cyanamide to growth medium); Albifimbria verrucaria [Stransky 1973]
- cyanamide + H2O -> urea; Solanum tuberosum [van Driel 2014]

Substrates and products:
- cyanamide hydratase (cah) gene used as marker system for regeneration of transgenic plants; Nicotiana tabacum [Kirubakaran 2008b]
- not: Arg, Orn, urea, guanidine, guanidino-urea, creatin, creatinin, guanidinoacetate; Albifimbria verrucaria [Stransky 1973]
- cyanamide + H2O -> urea; Albifimbria verrucaria [Kufrevioglu 1990]
- cyanamide + H2O => urea; Albifimbria verrucaria [Stransky 1973]

Metals and ions:
- Mn2+ (activates); Albifimbria verrucaria [Stransky 1973]

Inhibitors (-):
- Co2+ (above 0.01 M); Albifimbria verrucaria [Stransky 1973]
- Cu2+ (above 0.01 M); Albifimbria verrucaria [Stransky 1973]
- Fe2+ (above 0.01 M); Albifimbria verrucaria [Stransky 1973]
- Mg2+ (above 0.01 M); Albifimbria verrucaria [Stransky 1973]
- Mn2+ (above 0.01 M); Albifimbria verrucaria [Stransky 1973]

KM:
- 0.0037 mM for cyanamide; Albifimbria verrucaria [Stransky 1973]

Specific activity:
- gene cassette with cyanamide hydratase (cah) marker gene for antifungal activity assays in transgenic plants, regeneration of transgenic plants achieved in selective media amended with 5 mM cyanamide; Nicotiana tabacum [Kirubakaran 2008b]
- 73.65 µmol/min/mg; Albifimbria verrucaria [Stransky 1973]

Subunits:
- x * 25000, SDS-PAGE; Albifimbria verrucaria [Kufrevioglu 1990]

Molecular weight:
- 25000 Da (x * 25000, SDS-PAGE); Albifimbria verrucaria [Kufrevioglu 1990]

pH optimum:
- 7.7; Albifimbria verrucaria [Stransky 1973]

pH range:
- 6.4-8.5 (less than 50% of maximal activity above and below); Albifimbria verrucaria [Stransky 1973]

Temperature optimum:
- 40-55 °C; Albifimbria verrucaria [Stransky 1973]

Temperature range:
- 15-65 °C (less than 50% of maximal activity above and below); Albifimbria verrucaria [Stransky 1973]

Thermal stability:
- 70 °C (stable at); Albifimbria verrucaria [Stransky 1973]

Cloning:
- expressed in Escherichia coli, strains BL 21 (DE3) and JM109, pCAMBIA 1300 vector used for construction of gene cassette for genetic transformation in Nicotiana tabacum, cyanamide hydratase (cah) used as a marker gene; Nicotiana tabacum [Kirubakaran 2008b]
- the expression of the Cah enzyme in soybean leaves does not greatly affect the concentrations of any of the metabolites measured in unsprayed 1C and Jack plants grown under normal conditions or when placed in the dark for 24 h; Albifimbria verrucaria [Ulanov 2007]
- transgenic soybean plants can be produced that express the fungal Cah gene and thus acquire resistance to toxic cyanamide. These plants are phenotypically normal and fertile indicating that expression of the Cah protein has no effect on soybean plant metabolism; Albifimbria verrucaria [Zhang 2005]
- wild-type cah and its mutants are cloned and overexpressed in pQE-60 Escherichia coli expression system. Western blot analysis confirms the production of 27700 Da cah enzyme by all the recombinants. Agrobacterium-mediated transformation is performed in Nicotiana tabaccum cv. Samsun plants by employing the leaf-disc method. The integration and expression of cah gene in transgenic plants are confirmed by polymerase chain reaction, Southern and Western blot analyses; Albifimbria verrucaria [Kirubakaran 2008a]

Purification:
- partial; Albifimbria verrucaria [Stransky 1973, Kufrevioglu 1990]

Application:
- agriculture (due to its innate ability to convert cyanamide to urea and the broad-spectrum antimicrobial activity of cyanamide, the cah gene can be used to facilitate plant growth promotion and biocontrol of phytopathogens); Albifimbria verrucaria [Kirubakaran 2008a]

Names used:
- CAH; Solanum tuberosum [van Driel 2014]
- Cah protein; Albifimbria verrucaria [Zhang 2005]

References:
[Stransky 1973] Stransky, H.; Amberger, A. Isolierung und Eigenschaften einer Cyanamid-hydratase (E.C.-Gruppe 4.2.1.) aus Myrothecium verrucaria (1973), Z. Pflanzenphysiol., 70, 74-87.
[Kufrevioglu 1990] Kufrevioglu, O.I.; Hartmann, G. Partial purification of cyanamide hydratase from Myrothecium verrucaria (1990), Doga Tr. J. Chem., 14, 332-338.
[Zhang 2005] Zhang, X.H.; Zhong, W.Q.; Widholm, J.M. Expression of a fungal cyanamide hydratase in transgenic soybean detoxifies cyanamide in tissue culture and in planta to provide cyanamide resistance (2005), J. Plant Physiol., 162, 1064-1073.
[Kirubakaran 2008a] Kirubakaran, S.I.; Sakthivel, N. Site-directed mutagenesis, heterologous expression of cyanamide hydratase gene and antimicrobial activity of cyanamide (2008), Curr. Microbiol., 56, 42-47.
[Ulanov 2007] Ulanov, A.; Widholm, J.M. Effect of the expression of cyanamide hydratase on metabolites in cyanamide-treated soybean plants kept in the light or dark (2007), J. Exp. Bot., 58, 4319-4332.
[Kirubakaran 2008b] Kirubakaran, S.I.; Begum, S.M.; Ulaganathan, K.; Sakthivel, N. Characterization of a new antifungal lipid transfer protein from wheat (2008), Plant Physiol. Biochem., 46, 918-927.
[van Driel 2014] van Driel, H.; Keppel, M.; van den Berg, E.; Schoo, W.; van der Lans, M.; Notkamp, M.; Jansen, E.; Roebroeck, E.; Ohl, S.; Stuiver-Hoekstra, S. Cyanamide hydratase as selectable marker in potato (2014), Plant Cell, 118, 125-135.